Reaction: O2 + Choline <-> H2O2 + Betaine aldehyde (SABIO-RK)

Arthrobacter globiformis: choline oxidase (EC 1.1.3.17).
  - Choline + O2 => H2O2 + Betaine aldehyde; rate law Ping Pong Bi Bi; pH 7, 19 °C; Km(Choline) 0.0048 ± 0.0001 M, kcat/Km(O2) 8500 ± 120 M^-1 s^-1, Km(O2) 0.0017 ± 2e-05 M, concentration(Choline) 0.0001 to 0.02 M, concentration(unknown compound) 3e-07 to 3e-06 M, kcat 14.4 ± 0.1 s^-1, concentration(O2) 0.000145 to 0.000542 M, kcat/Km(Choline) 3000 ± 66 M^-1 s^-1
Arthrobacter globiformis: choline oxidase (EC 1.1.3.17), codA (Q7X2H8). Source: Kinetic mechanism of choline oxidase from Arthrobacter globiformis (PMID 12637017).
  - O2 + Choline => H2O2 + Betaine aldehyde; rate law Sequential Bi Bi; pH 7, 19 °C; concentration(O2) 0.000145 to 0.000542 M, Ki(Choline) 0.00111 ± 0.00016 M, concentration(Choline) 0.0001 to 0.02 M, kcat/Km(Choline) 1.2e+04 ± 4600 M^-1 s^-1, Km(O2) 0.00055 ± 4e-05 M, kcat/Km(O2) 1.16e+04 ± 1000 M^-1 s^-1, concentration(unknown compound) 3e-07 to 3e-06 M, kcat 6.4 ± 0.3 s^-1, Km(Choline) 0.00053 ± 0.0002 M
Arthrobacter globiformis: choline oxidase (EC 1.1.3.17), codA (Q7X2H8). Source: On the Catalytic Mechanism of Choline Oxidase (PMID 15713082).
  - Choline + O2 => H2O2 + Betaine aldehyde; rate law Sequential Bi Bi; pH 10, 25 °C; kcat/Km(Choline) 2.37e+05 ± 9000 M^-1 s^-1, Km(O2) 0.00069 ± 3e-05 M, concentration(Choline) 2e-05 to 0.015 M, Km(Choline) 0.00025 ± 1e-05 M, concentration(unknown compound) 1e-07 M, concentration(O2) 4e-05 to 0.0011 M, Kd(Choline) 0.00029 ± 1e-05 M, kcat 60 ± 1 s^-1, Ki(Choline) 0.00014 ± 1e-05 M, kcat/Km(O2) 8.64e+04 ± 3600 M^-1 s^-1, rate const. 93 ± 1 s^-1